Relations of Homo sapiens PIGW in KEGG, through Pathway Commons
These relations were computed from reaction records, so a cited paper may support only one of the underlying steps.

PIGW catalyses a step that follows the step catalysed by ACAA1; ACOT12; ACOT4; AWAT2; CHAT; CPT1A; CPT1B; CPT1C; CPT2; DLAT; ELOVL6; GCAT; GNPAT; GNPNAT1; LPCAT3; LPGAT1; MBOAT1; MBOAT7; SOAT1; TAFAZZIN.
PIGW catalyses a step that precedes the step catalysed by AACS [PMID 7061490, 10843999, 12623130, 14517336, 20102333, 23396451]; AASDHPPT [PMID 11286508, 12815048, 14517336]; ACAA1; AWAT2; CPT1A [PMID 44, 3955080, 7551818, 7977144, 8214594, 8491807 and 29 more]; CPT1B [PMID 44, 3955080, 7551818, 7977144, 8214594, 8491807 and 29 more]; CPT1C [PMID 44, 3955080, 7551818, 7977144, 8214594, 8491807 and 29 more]; CPT2 [PMID 44, 3955080, 7551818, 7977144, 8214594, 8491807 and 29 more]; DLAT; ELOVL6; GCAT; SOAT1.